Glucoiberin (cpd05323) in ModelSEED biochemistry

formula C11H20NO10S3, charge -1, mass 422.0; SMILES CS(=O)CCC/C(=N/OS(=O)(=O)[O-])S[C@@H]1O[C@H](CO)[C@@H](O)[C@H](O)[C@H]1O; InChIKey PHYYADMVYQURSX-XEAHXTBRSA-M

Synonyms: 3-(methylsulfinyl)propyl-glucosinolate; 3-Methylsulfinylpropyl glucosinolate; 3-methylsulfinylpropyl glucosinolate; 3-methylsulfinylpropyl-glucosinolate; beta-D-Glucopyranose, 1-thio-, 1-(4-(methylsulfinyl)-N-(sulfooxy)butanimidate); beta-D-glucopyranose, 1-thio-, 1-(4-(methylsulfinyl)-N-(sulfooxy)butanimidate)

KEGG C08411; MetaCyc 3-METHYLSULFINYLPROPYL-GLUCOSINOLATE

Formed in:
- Glucoiberverin <=> Glucoiberin (rxn23784)
- NADPH + O2 + H+ + Glucoiberverin => H2O + NADP + Glucoiberin (rxn41751)
Consumed in:
- O2 + Glucoiberin => H+ + Sinigrin + methanesulfonate (rxn23785)
- Glucoiberin <=> 3-hydroxypropyl-glucosinolate (rxn23786)
- H2O + O2 + Glucoiberin => H+ + methanesulfonate + 3-hydroxypropyl-glucosinolate (rxn44212)